# glnA regulon

Organism: Synechocystis sp. PCC 6803
Source: RegPrecise 3
Regulator type: RNA regulatory element
Size: 1 genes in 1 operons
Method: comparative genomics reconstruction; positions are relative to the first gene's start codon

Regulated operons:
- IF17. Element: AATCGTTCATCTTCT... at -96 (score 56.2). Genes: IF17 (sll1515): Glutamine synthetase inactivating factor IF17.

Biological process: Nitrogen assimilation
Effector: L-glutamine
Regulator family: RF01739
Regulog: glnA - Cyanobacteria
